Caption: Changes in metabolism of nucleobase-containing compounds in the hippocampus of pallid mice. (A) Overview of changes in purine nucleosides and the adenosine salvage pathway via MTA. Ado, adenosine; Ino, inosine; AMP, adenosine monophosphate; ATP, adenosine triphosphate; Met, methionine; SAMe, S-adenosyl-L-methionine; MTA, methylthioadenosine; Ado, adenosine; Ino, inosine; IMP, inosine monophosphate. (B) Overview of changes in the pyrimidine nucleoside/nucleotide pathway and lysophospholipid synthesis. Urd, uridine; UMP, uridine monophosphate; CTP, cytidine triphosphate; CDP-choline, cytidine diphosphate choline; ChoP, phosphocholine; LPC, lysophosphatidylcholine; Gln, glutamine; Glu, glutamate. Blue arrows, upregulation in hippocampus of pallid mice; red arrow, downregulation; Ø, no change. Greyed-out metabolites were not observed or quantifiable.
Paper: BLOC-1 deficiency causes alterations in amino acid profile and in phospholipid and adenosine metabolism in the postnatal mouse hippocampus. S. M. van Liempd, et al. Sci Rep. 2017;7:5231. PMC5507893, F5
Pathway figure: Changes in metabolism of nucleobase-containing compounds in the hippocampus of pallid mice
